SynGO synapse annotation of Gabrb3
Organism: Rattus norvegicus
Type: Gene Ontology causal activity model
Rationale: Fig.2: "Extrasynaptic labelling for the beta3 subunit (e.g. arrows) on an apical dendrite and in an emerging spine (s, arrows)." Fig.3: "Synaptic and extrasynaptic labelling for the beta3 subunit of the GABAA receptor on a main apical dendrite and a small oblique dendrite in stratum radiatum.". Experimental description: "Thirteen adult male Wistar rats were anaesthetised with Pentobarbital ..."

Annotated activities:
1. activity of Gabrb3 [electron microscopy, immunodetection assay: PMID 21073549]
   occurs in: postsynaptic membrane (part of hippocampal formation) [PMID 21073549]

Gene products: Gabrb3